A KEGG ortholog group

Reactions catalysed:
* Peptide diphthine methyl ester + H2O <=> Peptide diphthine + Methanol (R11166)

Functional classification:
* KEGG Orthology (KO) > Brite Hierarchies > Protein families: genetic information processing > Translation factors
* Enzymes > 3. Hydrolases > 3.1  Acting on ester bonds > 3.1.1  Carboxylic-ester hydrolases > 3.1.1.97  methylated diphthine methylhydrolase
* Translation factors > Eukaryotic type > Elongation factors > Elongation associated factors

This ortholog is diphthine methyl ester acylhydrolase.
KEGG ortholog K17868
Symbol: DPH7, RRT2
EC: 3.1.1.97

Genes in model organisms:
* Homo sapiens (human): DPH7
* Mus musculus (house mouse): Dph7
* Drosophila melanogaster (fruit fly): CG3184
* Caenorhabditis elegans (nematode): dph-7
* Saccharomyces cerevisiae (budding yeast): RRT2
* Arabidopsis thaliana (thale cress): AT5G63010
* Rattus norvegicus (rat): Dph7
* Danio rerio (zebrafish): dph7
* Schizosaccharomyces pombe (fission yeast): dph7
* Oryza sativa japonica (Japanese rice): 4336350

Cross-references:
* GO: 0061685

References:
* Su X et al. YBR246W is required for the third step of diphthamide biosynthesis. J Am Chem Soc 134:773-6 (2012) doi:10.1021/ja208870a
* Lin Z et al. Dph7 catalyzes a previously unknown demethylation step in diphthamide biosynthesis. J Am Chem Soc 136:6179-82 (2014) doi:10.1021/ja5009272
